A biochemical reaction

[Equation]
S-Adenosyl-L-methionine + Putrescine <=> S-Adenosyl-L-homocysteine + N-Methylputrescine

[Compounds]
  S-Adenosyl-L-methionine (C00019, C15H22N6O5S)
  S-Adenosyl-L-homocysteine (C00021, C14H20N6O5S)
  Putrescine (C00134, C4H12N2)
  N-Methylputrescine (C02723, C5H14N2)

[Substrate-product pairs]
  S-Adenosyl-L-methionine / S-Adenosyl-L-homocysteine (RC00003)
  Putrescine / N-Methylputrescine (RC00060)

[Pathways]
  Tropane, piperidine and pyridine alkaloid biosynthesis (map00960)
  Metabolic pathways (map01100)
  Biosynthesis of secondary metabolites (map01110)

The reaction described above: S-adenosyl-L-methionine:putrescine N-methyltransferase
KEGG reaction R01153

[Enzymes]
  putrescine N-methyltransferase (EC 2.1.1.53)

[Orthologs]
  putrescine N-methyltransferase (PMT, K05353)

[Cross-references]
  RHEA: 15040
